SSTR4
Organism: Homo sapiens
Protein name: Somatostatin receptor type 4

Ligands in cell-cell communication lists:
- SST (Somatostatin): listed by Baccin 2019 (via LIANA), CellChatDB (via LIANA), CellChatDB v2, CellPhoneDB (via LIANA), CellPhoneDB v5, CellTalkDB, Cellinker (via LIANA), ConnectomeDB2025, EMBRACE (via LIANA), Guide to Pharmacology (via LIANA), HPMR (via LIANA), LIANA consensus, LRdb, NeuronChatDB, NicheNet v1, NicheNet v2, OmniPath ligrecextra, Pavlicev 2017, Qiao 2014, Ramilowski 2015, connectomeDB2020, iTALK; SOMATOSTATIN signalling; secreted signaling; KEGG: hsa04080; Signaling by Somatostatin; ligand-receptor; Neuropeptide; secreted ligand; literature supported; stimulation; PMID 9784130, 8769372, 9650799, 10598788, 9600011, 15333679, 7988476, 11520208, 9724791, 8100352, 35739238, 10433861
- CORT (Cortistatin): listed by Baccin 2019 (via LIANA), CellChatDB (via LIANA), CellChatDB v2, CellPhoneDB (via LIANA), CellPhoneDB v5, CellTalkDB, Cellinker (via LIANA), ConnectomeDB2025, EMBRACE (via LIANA), Guide to Pharmacology (via LIANA), LIANA consensus, LRdb, NeuronChatDB, NicheNet v1, NicheNet v2, OmniPath ligrecextra, Pavlicev 2017, Qiao 2014, Ramilowski 2015, connectomeDB2020, iTALK; SOMATOSTATIN signalling; secreted signaling; KEGG: hsa04080; Signaling by Somatostatin; ligand-receptor; Neuropeptide; secreted ligand; literature supported; stimulation; PMID 10598788, 11011067, 9650799, 9125122, 9205124
- (-)-Morphine: listed by MetaLinksDB; metabolite binding; score 382
- 2-Arachidonyl Glycerol ether: listed by MetaLinksDB; metabolite binding; score 205
- AGT (Angiotensinogen): listed by NicheNet v1; predicted
- ANXA1 (Annexin A1): listed by NicheNet v1; predicted
- APLN (Apelin): listed by NicheNet v1; predicted
- APP (Amyloid-beta precursor protein): listed by NicheNet v1; predicted
- Acetaldehyde: listed by MetaLinksDB; metabolite binding; score 322
- Acetylcholine: listed by MetaLinksDB; metabolite activation; score 921
- Adenosine: listed by MetaLinksDB; metabolite binding; score 921
- Alfentanil: listed by MetaLinksDB; metabolite binding; score 273
- Amitriptyline: listed by MetaLinksDB; metabolite binding; score 286
- Amoxapine: listed by MetaLinksDB; metabolite binding; score 214
- Amphetamine: listed by MetaLinksDB; metabolite binding; score 275
- Anandamide: listed by MetaLinksDB; metabolite binding; score 211
- C3 (Complement C3): listed by NicheNet v1; predicted
- C5 (Complement C5): listed by NicheNet v1; predicted
- CCL19 (C-C motif chemokine 19): listed by NicheNet v1; predicted
- CCL20 (C-C motif chemokine 20): listed by NicheNet v1; predicted
- CCL21 (C-C motif chemokine 21): listed by NicheNet v1; predicted
- CCL25 (C-C motif chemokine 25): listed by NicheNet v1; predicted
- CCL27 (C-C motif chemokine 27): listed by NicheNet v1; predicted
- CCL28 (C-C motif chemokine 28): listed by NicheNet v1; predicted
- CCL5 (C-C motif chemokine 5): listed by NicheNet v1; predicted
- CXCL10 (C-X-C motif chemokine 10): listed by NicheNet v1; predicted
- CXCL11 (C-X-C motif chemokine 11): listed by NicheNet v1; predicted
- CXCL12 (Stromal cell-derived factor 1): listed by NicheNet v1; predicted
- CXCL13 (C-X-C motif chemokine 13): listed by NicheNet v1; predicted
- CXCL16 (C-X-C motif chemokine 16): listed by NicheNet v1; predicted
- CXCL2 (C-X-C motif chemokine 2): listed by NicheNet v1; predicted
- CXCL3 (C-X-C motif chemokine 3): listed by NicheNet v1; predicted
- CXCL5 (C-X-C motif chemokine 5): listed by NicheNet v1; predicted
- CXCL6 (C-X-C motif chemokine 6): listed by NicheNet v1; predicted
- CXCL9 (C-X-C motif chemokine 9): listed by NicheNet v1; predicted
- Carvedilol: listed by MetaLinksDB; metabolite binding; score 274
- Chlorpromazine: listed by MetaLinksDB; metabolite binding; score 267
- Ciprofloxacin: listed by MetaLinksDB; metabolite binding; score 282
- Clenbuterol: listed by MetaLinksDB; metabolite binding; score 276
- Cyclohexylamine: listed by MetaLinksDB; metabolite binding; score 307
- D-Mannose: listed by MetaLinksDB; metabolite binding; score 322
- Desipramine: listed by MetaLinksDB; metabolite binding; score 280
- Dopamine: listed by MetaLinksDB; metabolite binding; score 931
- GAL (Galanin peptides): listed by NicheNet v1; predicted
- Glycine: listed by MetaLinksDB; metabolite binding; score 345
- HEBP1 (Heme-binding protein 1): listed by NicheNet v1; predicted
- Histamine: listed by MetaLinksDB; metabolite binding; score 935; metabolite activation
- INSL5 (Insulin-like peptide INSL5): listed by NicheNet v1; predicted
- KNG1 (Kininogen-1): listed by NicheNet v1; predicted
- MG(0:0/20:4(5Z,8Z,11Z,14Z)/0:0): listed by MetaLinksDB; metabolite binding; score 910
- NMS (Neuromedin-S): listed by NicheNet v1; predicted
- NMU (Neuromedin-U): listed by NicheNet v1; predicted
- NPB (Neuropeptide B): listed by NicheNet v1; predicted
- NPW (Neuropeptide W): listed by NicheNet v1; predicted
- NPY (Pro-neuropeptide Y): listed by NicheNet v1; predicted
- Norepinephrine: listed by MetaLinksDB; metabolite binding; score 928
- Nortriptyline: listed by MetaLinksDB; metabolite binding; score 286
- Oxymetazoline: listed by MetaLinksDB; metabolite binding; score 270
- PA(16:0/16:0): listed by MetaLinksDB; metabolite binding; score 322
- PDYN (Proenkephalin-B): listed by NicheNet v1; predicted
- PE(16:0/16:0): listed by MetaLinksDB; metabolite binding; score 322
- PENK (Proenkephalin-A): listed by NicheNet v1; predicted
- PF4 (Platelet factor 4): listed by NicheNet v1; predicted
- PMCH (Pro-MCH): listed by NicheNet v1; predicted
- PNOC (Prepronociceptin): listed by NicheNet v1; predicted
- POMC (Pro-opiomelanocortin): listed by NicheNet v1; predicted
- PPBP (Platelet basic protein): listed by NicheNet v1; predicted
- PPY (Pancreatic polypeptide prohormone): listed by NicheNet v1; predicted
- PYY (Peptide YY): listed by NicheNet v1; predicted
- Palmitic acid: listed by MetaLinksDB; metabolite binding; score 467; metabolite activation
- Polyoxyethylene 40 monostearate: listed by MetaLinksDB; metabolite binding; score 287
- Prazosin: listed by MetaLinksDB; metabolite binding; score 366
- Prostaglandin E1: listed by MetaLinksDB; metabolite binding; score 271
- Prostaglandin E2: listed by MetaLinksDB; metabolite binding; score 928
- RLN3 (Relaxin-3): listed by NicheNet v1; predicted
- Retinal: listed by MetaLinksDB; metabolite binding; score 322
- SAA1 (Serum amyloid A-1 protein): listed by NicheNet v1; predicted
- Serotonin: listed by MetaLinksDB; metabolite binding; score 928
- Tamsulosin: listed by MetaLinksDB; metabolite binding; score 325
- Thioproperazine: listed by MetaLinksDB; metabolite binding; score 275
- Thymidine: listed by MetaLinksDB; metabolite binding; score 205
- Trazodone: listed by MetaLinksDB; metabolite binding; score 209
- Trehalose: listed by MetaLinksDB; metabolite binding; score 322
- Valsartan: listed by MetaLinksDB; metabolite binding; score 417; metabolite activation
- beta-Ionone: listed by MetaLinksDB; metabolite binding; score 322